Automatic matches of the figure's words to Homo sapiens gene names (unchecked): C3, TF, C2, CS
Automatic matches of the figure's words to Mus musculus gene names (unchecked): pk, ci, C3, C2, fd, te, Cs

Caption: Coagulation and complement cascades. a The coagulation branch of the hemostatic system. Coagulation takes place via the intrinsic and extrinsic pathways. The intrinsic pathway is initiated in vitro by contact activation of factor XII, in a plasma kallikrein-high molecular weight kininogen-dependent fashion (contact system). Triggering of the extrinsic pathway, which is considered the primary mode of in vivo coagulation, is tissue factor (TF) dependent and takes place on the surface of activated cells. The two pathways are based on the sequential activation of the coagulation factors, which converge in the catalytic generation of active thrombin by its zymogen proteinase. Thrombin is responsible for the proteolytic transformation of fibrinogen to fibrin and the subsequent generation of fibrin clots. The designation “a” following the various clotting factors represents a state of activation of the factors. Activated platelets have a major role in this process, as they can provide their negatively charged phospholipid area as a surface for initiation of coagulation. b Complement activation pathways. The components of complement system can be organized into three major pathways: the classical pathway is mainly initiated by the binding of C1q to antigen–antibody complexes, whereas the lectin pathway is triggered by binding of mannose-binding lectin (MBL) or ficolins to glycosylated surfaces on microbial cell walls. Both pathways lead to the formation of a common C3 convertase, an enzyme complex with serine proteinase trypsin-like specificity. The alternative pathway, on the other hand, can be triggered by spontaneous hydrolysis of the internal thioester bond of C3, leading to the formation of C3H2O. This non-proteolytically activated form of C3 can lead to the formation of the alternative pathway C3 convertase by interacting with factors B and D. This convertase formation can be further induced and stabilized by properdin. C3 convertases generated by all pathways are able to cleave C3 into C3a and C3b, the latter of which forms additional convertases, thereby rapidly amplifying complement response. C3b vitally contributes to the clearance of pathogens by phagocytes (macrophages and neutrophils) and is a major component of the C5 convertase, which in turn cleaves C5 to C5a and C5b. The anaphylatoxins C3a and C5a mediate the inflammatory responses of complement. C5b subsequently takes the lead in formation of the terminal C5b-9 complement complex, also called MAC, ultimately resulting into cell lysis. Potential roles in the proteolytic activation of C3 and C5 have also been assigned to non-complement proteinases, including enzymes of the coagulation and fibrinolysis cascades
Paper: Interactions between coagulation and complement—their role in inflammation. Katerina Oikonomopoulou, et al. Semin Immunopathol. ;34(1):151-165. PMC3372068, F1
Pathway figure: Coagulation and complement cascades
